Kinetic measurements of one enzymatic reaction
Mycobacterium tuberculosis: methyl-branched lipid omega-hydroxylase (EC 1.14.15.14), cyp124 (P9WPP3). Source: Biochemical and structural characterization of CYP124: a methyl-branched lipid omega-hydroxylase from Mycobacterium tuberculosis (PMID 19933331).
  forward direction

Reaction: H+ + NADPH + O2 + trans,trans-Farnesyl diphosphate <-> H2O + NADP+ + 12-Hydroxyfarnesyl diphosphate (SABIO-RK)